Reaction catalysed:
- (2S)-3-(1H-indol-3-yl)-2-isocyanopropanoate + 2-oxoglutarate + O2 + H(+) = 3-[(E)-2-isocyanovinyl]indole + succinate + 2 CO2 + H2O
Rhea reactions: (2S)-3-(1H-indol-3-yl)-2-isocyanopropanoate + 2-oxoglutarate + O2 + H(+) = 3-[(E)-2-isocyanovinyl]indole + succinate + 2 CO2 + H2O (RHEA:56704)

This is EC 1.14.20.12, 3-[(E)-2-isocyanoethenyl]-1H-indole synthase.
Class: Oxidoreductases (EC 1.-.-.-) > Acting on paired donors, with incorporation or reduction of molecular oxygen. The oxygen incorporated need not be derived from O2 (EC 1.14.-.-) > With 2-oxoglutarate as one donor, and the other dehydrogenated (EC 1.14.20.-)
Comments:
- The enzyme has been characterized from an unidentified soil bacterium.
- It catalyzes an Fe(2+), 2-oxoglutarate-dependent monooxygenation at C-3, which is followed by decarboxylation and dehydration, resulting in the generation of a trans C-C double bond. cf. EC 1.14.20.11.
